# serotonin
Type: small molecule
Organism: Homo sapiens
Identifier: CHEBI:28790

Curated causal relations that act on it:
DDC (Aromatic-L-amino-acid decarboxylase) up-regulates the quantity of serotonin (small molecule) by chemical modification.
  Evidence (PMID 23940784; Danio rerio; brain): AADC is responsible for the decarboxylation step in the catecholamine and dopamine biosynthesis. Dopamine and serotonin can be synthesized by AADC from L-3,4-dihydroxyphenylalanine and 5-hydroxytryptophan, respectively [7]. A deficiency in AADC will lead to reduced biogenic monoamines, including dopamine, norepinephrine, epinephrine, and serotonin

5-hydroxy-L-tryptophan (small molecule) up-regulates the quantity of serotonin (small molecule) as its precursor.
  Evidence (PMID 31024440; Homo sapiens; brain): In serotonergic neurons Trp serves as the precursor for 5-HT. The 5-HT metabolic pathway is initiated by Trp being hydroxylated to the intermediate 5-hydroxytryptophan (5-HTP), which is subsequently decarboxylated to become 5-HT

BLOC-1 (complex: SNAPIN, BLOC1S1, BLOC1S3, BLOC1S2, BLOC1S5, DTNBP1, BLOC1S4, BLOC1S6) up-regulates the quantity of serotonin (small molecule) by relocalization.
  Evidence (PMID 23805129; Homo sapiens): The multidrug transporter MRP4, a multidrug resistance protein, is found on platelet dense granules and is proposed to transport adenine nucleotides into these granules (Jedlitschky et al., 2004). Uptake of serotonin from platelet cytosol into dense granules is mediated by vesicular monoamine transporter 2 (VMAT2).  VMAT2 also appears to mediate histamine transport into dense granules

SLC6A4 (Sodium-dependent serotonin transporter) up-regulates the quantity of serotonin (small molecule) by relocalization.
  Evidence (PMID 17506858; Homo sapiens, blood platelet): Serotonin (5HT) is a platelet-stored vasoconstrictor. Altered concentrations of circulating 5HT are implicated in several pathologic conditions, including hypertension. The actions of 5HT are mediated by different types of receptors and terminated by a single 5HT transporter (SERT). Therefore, SERT is a major mechanism that regulates plasma 5HT levels to prevent vasoconstriction and thereby secure a stable blood flow.
  Evidence (PMID 16789923; Homo sapiens, central nervous system): The function of the serotonin transporter (SERT) is to take up and release serotonin (5-hydroxytyptamine (5-HT)) from cells and this function of SERT in the central nervous system (CNS) is well-documented; SERT is the target of selective serotonin reuptake inhibitors used in the treatment of CNS disorders, such as depression.

MAOA (Amine oxidase [flavin-containing] A) down-regulates the quantity of serotonin (small molecule) by chemical modification.
  Evidence (PMID 31024440; Homo sapiens; brain): Following release, 5-HT receptor activation and reuptake by 5-HT transporter (5-HTT), serotonin is degraded by MAO (monoamine oxidase) and ALDH (aldehyde dehydrogenase) into 5-hydroxyindole-3-acetic acid (5-HIAA).

MAOB (Amine oxidase [flavin-containing] B) down-regulates the quantity of serotonin (small molecule) by chemical modification.
  Evidence (PMID 31024440; Homo sapiens; brain): Following release, 5-HT receptor activation and reuptake by 5-HT transporter (5-HTT), serotonin is degraded by MAO (monoamine oxidase) and ALDH (aldehyde dehydrogenase) into 5-hydroxyindole-3-acetic acid (5-HIAA).